MNXR159546: reaction in the MetaNetX namespace

Reaction: 2-methylbutanoyl-CoA (MNXM1093322) + FAD (MNXM1364149) = FADH2 (MNXM1105762) + (2E)-2-methylbut-2-enoyl-CoA (MNXM1364002)
Not balanced or not checked.
Compounds:
- 2-methylbutanoyl-CoA (MNXM1093322; biggM:m2bcoa)
- FAD (MNXM1364149; chebi:57692), C27H33N9O15P2, charge 0, SMILES CC1=CC2=C(C=C1C)N(C[C@H](O)[C@H](O)[C@H](O)COP(=O)(O)OP(=O)(O)OC[C@H]1O[C@@H](N3C=NC4=C3N=CN=C4N)[C@H](O)[C@@H]1O)C1=NC(=O)NC(=O)C1=N2
- FADH2 (MNXM1105762; chebi:58307), C27H33N9O15P2, charge -2, SMILES CC1=CC2=C(C=C1C)N(C[C@H](O)[C@H](O)[C@H](O)COP(=O)([O-])OP(=O)([O-])OC[C@H]1O[C@@H](N3C=NC4=C3N=CN=C4N)[C@H](O)[C@@H]1O)C1=C(N2)C(=O)NC(=O)N1
- (2E)-2-methylbut-2-enoyl-CoA (MNXM1364002; chebi:57337), C26H38N7O17P3S, charge -4, SMILES C/C=C(\C)C(=O)SCCNC(=O)CCNC(=O)[C@H](O)C(C)(C)COP(=O)([O-])OP(=O)([O-])OC[C@H]1O[C@@H](N2C=NC3=C2N=CN=C3N)[C@H](O)[C@@H]1OP(=O)([O-])[O-]

The same reaction in each source database:
- BiGG MB2CFO: Flavin adenine dinucleotide reduced + 4 H+ + Trans-2-Methylbut-2-enoyl-CoA = Flavin adenine dinucleotide oxidized + 2-methylbutanoyl-CoA
